Ifi27l2a: innate immunity interactions
Curated in InnateDB. Organism: Mus musculus.

- Complex of 45 interactors (physical association; Oasl1 dna, Irf7 dna, Fgl2 dna, Ccl5 dna, Edil3 dna, Hist1h2bb dna, Il10 dna, Rsad2 dna, Ccrn4l dna, Mx1 dna, Cd72 dna, Ifih1 dna, Cmpk2 dna, Zfp583 dna, Cbr2 dna, Oas3 dna, Mx2 dna, Gpr85 dna, Ifi27l2a dna, Bank1 dna, Olfr1230 dna, Oasl2 dna, Il27 dna, Stard6 dna, Ddx60 dna, Ddhd1 dna, Nusap1 dna, Nt5c3 dna, Rtp4 dna, Mrto4 dna, Cenpw dna, Htr2a dna, Siglec1 dna, Fbxo39 dna, Rad51 dna, Usp18 dna, Cdkn2c dna, Rdh14 dna, Plk1 dna, Ddx58 dna, Gm5129 dna, Dhx58 dna). chromatin immunoprecipitation assay, macrophage, bone marrow, PMID 22982991